A biochemical reaction

Equation
Cortisol + H+ + NADH <=> 11beta,17alpha,21-Trihydroxypregnenolone + NAD+

Compounds
* NAD+ (C00003, C21H28N7O14P2)
* NADH (C00004, C21H29N7O14P2)
* H+ (C00080, H)
* Cortisol (C00735, C21H30O5)
* 11beta,17alpha,21-Trihydroxypregnenolone (C05489, C21H32O5)

Substrate-product pairs
* NAD+ / NADH (RC00001)
* Cortisol / 11beta,17alpha,21-Trihydroxypregnenolone (RC00146)

Pathways
* Steroid hormone biosynthesis (map00140)

This reaction is cortisol delta5-delat4-isomerase.
KEGG reaction R02840
Also called: 11beta,17alpha,21-trihydroxypregnenolone:NAD+ 3-oxidoreductase

Enzymes
* 3beta-hydroxy-Delta5-steroid dehydrogenase (EC 1.1.1.145)
* steroid Delta-isomerase (EC 5.3.3.1)

Orthologs
* 3beta-hydroxy-Delta5-steroid dehydrogenase / steroid Delta-isomerase (HSD3B, K00070): human HSD3B1, HSD3B2

Comment
* NADPH (see R02842)
* multi-step reaction (see R03176+R02644)
